SynGO synapse annotation of Gabarap
GO-CAM causal activity model. Organism: Mus musculus.
Rationale: Figure 1,2: GABARAP and γ2-GABAAR (GABRG2) were shown to interact in ITC and pulldown assays. Figure 5: GABARAP functions to stabilize GABAARs via promoting its trafficking pathway. Authors evaluated the effects of GABARAP on receptor trafficking in HEK-293 cells by treatment with Brefeldin A (BFA), which induces Golgi disassembly and is widely used to block the trafficking of membrane proteins. Reduced GABA current densities suggested a decrease in GABAAR membrane localization (Fig. 5b). Further, BFA treatment blocked the GABARAP-mediated increase in GABA currents as induced by 1 mM GABA (Fig. 5b), a finding demonstrating that GABARAP promotes receptor membrane localization via a trafficking pathway susceptibly regulated by BFA. Figure 7: In vivo disruption of GABARAP-GABAAR complex formation in M1 pyramidal neurons deleteriously impacts GABAergic synaptic activity.. Experimental description: Figure 7: "average frequency f of GABAergic mIPSCs in primary motor cortex slices from male C56/BL mice"

Annotated activities:
1. activity of Gabarap [cell-based assay, direct assay, over expression analysis, patch-clamp recording, pharmacological assay: PMID 33436612]
   part of: regulation of neurotransmitter receptor localization to postsynaptic specialization membrane (occurs in GABA-ergic synapse (part of cerebral cortex)) [PMID 33436612]

Gene products: Gabarap